MNXR185110: reaction in the MetaNetX namespace

Reaction: diphosphate + a D-pipecolyl-[acp] + AMP = ATP + L-pipecolate + ACP
Not balanced or not checked.

The same reaction in each source database:
- ModelSEED rxn43367: ATP + L-Pipecolate + ACP = PPi + AMP + CPD-17983
